RNF152: pathway-derived functional interactions
Reactome functional interaction network. Organism: Homo sapiens.

- RNF152 acts on and is acted on by [catalysis, same complex, shared input] RPS27A, UBA52, UBB, UBC, UBE2N.
- RNF152 is acted on by [expression control] RAD21.
- RNF152 is functionally linked, without direction, to [same complex, shared input] RRAGA.